MNXR157197: Exchange of TyrAlaPhe

Reaction: Tyrosyl-Alaninyl-Phenylalanine [side 1] = Tyrosyl-Alaninyl-Phenylalanine [side 2]
Mass and charge balanced. Transport between compartments.
Compounds:
- Tyrosyl-Alaninyl-Phenylalanine (MNXM744958; biggM:tyralaphe), C21H25N3O5, charge 0, SMILES C[C@H](NC(=O)[C@H](N)CC1=CC=C(O)C=C1)C(=O)N[C@H](CC1=CC=CC=C1)C(=O)O

The same reaction in each source database:
- BiGG EX_tyralaphe_e (Exchange of TyrAlaPhe): Tyrosyl-Alaninyl-Phenylalanine [model boundary] = Tyrosyl-Alaninyl-Phenylalanine [extracellular]
